Curated chemical-gene interactions, Comparative Toxicogenomics Database
Organism: Cricetulus griseus

Effects on cell and tissue processes:
- the compound results in increased positive regulation of guanylate cyclase activity, in CHO Cells (PMID 19466990)

Compound: 5-chloro-2-(5-chlorothiophene-2-sulfonylamino)-N-(4-(morpholine-4-sulfonyl)phenyl)benzamide (MeSH C515616)
